Automatic matches of the figure's words to Homo sapiens gene names (unchecked): MST1, MOB1A, MOB1B, LATS1, LATS2

Caption: Notch signaling activity and Hippo pathway in BCSCs. As transcription factors, Notch1, phosphorylated Akt, and NFκB induce expression of CIAP2 and inhibit apoptosis through Notch signaling activity in BCSCs. On the other hand, Hippo pathway promotes cell proliferation, migration, invasion, angiogenesis, and chemotherapy resistance in BCSCs through translocation of YAP/YAZ into the nucleus and activation of Rac signaling. In addition, VEGFR/NRPs promotes stemness phenotypes of BCSCs, indirectly through inhibition of Hippo pathway.
Paper: Mechanistic Pathways of Malignancy in Breast Cancer Stem Cells. Saghar Yousefnia, et al. Front Oncol. 2020;10:452. PMC7212408, F3
Pathway figure: Notch signaling activity and Hippo pathway in BCSCs
